L-methionine biosynthesis via de novo pathway in Paracoccidioides brasiliensis (strain Pb18)

Class: Amino-acid biosynthesis

Sub-pathway: L-homoserine from L-aspartate
Step 3 of 3: Homoserine dehydrogenase, gene PADG_00663, UniProt C1G1C3, EC 1.1.1.3
  L-aspartate 4-semialdehyde + NADPH + H(+) => L-homoserine + NADP(+) [RHEA:15761] PMID:36934778
  L-aspartate 4-semialdehyde + NADH + H(+) => L-homoserine + NAD(+) [RHEA:15757]
  Cofactors: a metal cation
  Function: Catalyzes the conversion of L-aspartate-beta-semialdehyde (L-Asa) to L-homoserine (L-Hse), the third step in the biosynthesis of amino acids that derive from aspartate (the aspartate family of amino acids), including methionine and threonine, the latter of which is a precursor to isoleucine; production of homoserine leads to a branch-point in the pathway as it can either be O-phosphorylated for processing to threonine, or O-acylated for processing to methionine.
  Evidence for the pathway: curator inference (PMID:36934778)
